MNXR173914: NAD(P)H:quinone oxidoreductase2 (misleading)

Reaction: beta-nicotinamide D-riboside (MNXM1101283) + Reduced-Quinones (MNXM681097) = H(+) (MNXM1) + a quinone (MNXM2499) + 1-(beta-D-ribofuranosyl)-1,4-dihydronicotinamide (MNXM6592)
Mass and charge balanced.
Compounds:
- beta-nicotinamide D-riboside (MNXM1101283; chebi:15927), C11H15N2O5, charge 1, SMILES NC(=O)C1=C[N+]([C@@H]2O[C@H](CO)[C@@H](O)[C@H]2O)=CC=C1
- Reduced-Quinones (MNXM681097; seedM:cpd28074), C6H2O2*4, charge 0, SMILES [*]C1=C([*])C(O)=C([*])C([*])=C1O
- H(+) (MNXM1; mnx:PROTON), H, charge 1, SMILES [H+]
- a quinone (MNXM2499; metacycM:Quinones), C6O2*4, charge 0, SMILES [*]C1=C([*])C(=O)C([*])=C([*])C1=O
- 1-(beta-D-ribofuranosyl)-1,4-dihydronicotinamide (MNXM6592; chebi:55458), C11H16N2O5, charge 0, SMILES NC(=O)C1=CN([C@@H]2O[C@H](CO)[C@@H](O)[C@H]2O)C=CC1
EC numbers: 1.10.99.2 (Transferred entry: 1.10.5.1)

The same reaction in each source database:
- ModelSEED rxn17001 (NAD(P)H:quinone oxidoreductase2 (misleading); 1-(beta-D-ribofuranosyl)-1,4-dihydronicotinamide:quinone oxidoreductase; 1.10.99.2-RXN.c; N-ribosyldihydronicotinamide dehydrogenase (quinone); NAD(P)H:quinone oxidoreductase-2 (misleading); NQO2; NRH:quinone oxidoreductase 2; QR2; quinone reductase 2; ribosyldihydronicotinamide dehydrogenase (quinone)): H+ + Reduced nicotinamide riboside + Quinones = N-Ribosylnicotinamide + Reduced-Quinones
